Text mining of the figure suggests these Homo sapiens genes: SNAI2, PIK3CA, PIK3CB, PIK3CD, PIK3CG, PIK3R3, PIK3R4, PIK3R5, PIK3R6, PIK3R1, PIK3R2, AKT1, AKT2, AKT3, SNAI1, ITK, SLC22A3, CDH1, FZR1

Caption: Increased expression of fibulin-3 and fibulin-4 activates the PI3K/AKT signaling pathway, which in turn up-regulates Snail and Slug, and down-regulates E-cadherin, thus inducing epithelial–mesenchymal transition (EMT) and tumor progression.
Paper: Role of Fibulins in Embryonic Stage Development and Their Involvement in Various Diseases. Deviyani Mahajan, et al. Biomolecules. 2021 May;11(5):685. PMC8147605, F3
Pathway figure: Fibulins in Embryonic Stage Development and Their Involvement in Various Diseases
